Relations of Homo sapiens OR2M7 in Comparative Toxicogenomics Database, through Pathway Commons

OR2M7 is affected by aflatoxin B1 [PMID 27153756]; paracetamol [PMID 22230336].